MNXR135146: ATP:polyphosphate phosphotransferase

Reaction: ATP = ADP
Not balanced or not checked.
Compounds:
- ATP (MNXM3; chebi:30616), C10H12N5O13P3, charge -4, SMILES NC1=NC=NC2=C1N=CN2[C@@H]1O[C@H](COP(=O)([O-])OP(=O)([O-])OP(=O)([O-])[O-])[C@@H](O)[C@H]1O
- ADP (MNXM40333; chebi:456216), C10H12N5O10P2, charge -3, SMILES NC1=NC=NC2=C1N=CN2[C@@H]1O[C@H](COP(=O)([O-])OP(=O)([O-])[O-])[C@@H](O)[C@H]1O
EC numbers: 2.7.4.1 (ATP-polyphosphate phosphotransferase)

The same reaction in each source database:
- ModelSEED rxn06117 (ATP:polyphosphate phosphotransferase; ATP Synthase; R02184; polyphosphate kinase; polyphosphoric acid kinase): ATP = ADP
